EC 6.3.2.63: putrebactin synthase

Reaction catalysed:
- 2 N-(3-carboxypropanoyl)-N-hydroxyputrescine + 2 ATP = putrebactin + 2 AMP + 2 diphosphate + 2 H(+)
Comments:
- Requires Mg(2+).
- The enzyme, characterized from the bacteria Shewanella spp. MR-4 and MR-7, catalyze the last step in the biosynthesis of the siderophore putrebactin.
- The enzyme catalyzes the reaction in two steps - concatenation of two molecules of N(1)-hydroxy-N(1)-succinylputrescine, followed by cyclization.
Class: Ligases (EC 6.-.-.-) > Forming carbon-nitrogen bonds (EC 6.3.-.-) > Acid--amino-acid ligases (peptide synthases) (EC 6.3.2.-)
Rhea reactions: 2 N-(3-carboxypropanoyl)-N-hydroxyputrescine + 2 ATP = putrebactin + 2 AMP + 2 diphosphate + 2 H(+) (RHEA:79279)
Pathways recorded on its proteins:
- Siderophore biosynthesis (2)

Swiss-Prot proteins (2 in 2 organisms):
- Shewanella sp. (strain MR-4): pubC (P0DXD6)
- Shewanella sp. (strain MR-7): pubC (Q0HWI9)
